Ortholog: AMP deaminase
KEGG ortholog K01490
Symbol: AMPD
EC: 3.5.4.6

Reactions catalysed:
AMP + H2O <=> IMP + Ammonia (R00181)

Pathways:
Purine metabolism (map00230)
Metabolic pathways (map01100)
Biosynthesis of secondary metabolites (map01110)
Nucleotide metabolism (map01232)
Cytoskeleton in muscle cells (map04820)

Modules:
Adenine ribonucleotide degradation, AMP => Urate (M00958)

Diseases:
Hereditary spastic paraplegia (H00266)
Pontocerebellar hypoplasia (H00897)
AMP deaminase deficiency (H02237)

Functional classification:
Enzymes > 3. Hydrolases > 3.5  Acting on carbon-nitrogen bonds, other than peptide bonds > 3.5.4  In cyclic amidines > 3.5.4.6  AMP deaminase

Genes in model organisms:
Homo sapiens (human): AMPD1, AMPD2, AMPD3
Mus musculus (house mouse): Ampd2, Ampd3, Ampd1
Drosophila melanogaster (fruit fly): AMPdeam
Caenorhabditis elegans (nematode): ampd-1
Saccharomyces cerevisiae (budding yeast): AMD1
Arabidopsis thaliana (thale cress): FAC1
Rattus norvegicus (rat): Ampd1, Ampd3, Ampd2
Danio rerio (zebrafish): ampd2a, ampd3b, ampd1, ampd3a, ampd2b
Schizosaccharomyces pombe (fission yeast): ada1
Oryza sativa japonica (Japanese rice): 4338495, AMPD

Cross-references:
GO: 0003876

References:
Xu J et al. EMBRYONIC FACTOR 1 encodes an AMP deaminase and is essential for the zygote to embryo transition in Arabidopsis. Plant J 42:743-56 (2005) doi:10.1111/j.1365-313X.2005.02411.x
